MNXR123647: mannosyl-inositol-phosphoceramide inositolphosphotransferase

Reaction: phosphatidylinositol 40:3(1-) (MNXM730327) + (4R)-4-hydroxy-N-[(2R)-2-hydroxy-very-long-chain-acyl]-1-O-{[6-O-(alpha-D-mannosyl)-1D-myo-inositol-1-O-yl]hydroxyphosphoryl}sphinganine (MNXM744072) = a 1,2-diacyl-sn-glycerol (MNXM738562) + (4R)-4-hydroxy-N-[(2R)-2-hydroxy-very-long-chain-acyl]-1-O-[hydroxy(6-O-{6-O-[(1D-myo-inositol-1-O-yl)phosphoryl]-alpha-D-mannosyl}-1D-myo-inositol-1-O-yl)hydroxyphosphoryl]sphinganine (MNXM744071)
Mass and charge balanced.
Compounds:
- phosphatidylinositol 40:3(1-) (MNXM730327; chebi:132692), C11H16O13P*2, charge -1, SMILES [*]C(=O)OC[C@H](COP(=O)([O-])O[C@@H]1[C@H](O)[C@H](O)[C@@H](O)[C@H](O)[C@H]1O)OC([*])=O
- (4R)-4-hydroxy-N-[(2R)-2-hydroxy-very-long-chain-acyl]-1-O-{[6-O-(alpha-D-mannosyl)-1D-myo-inositol-1-O-yl]hydroxyphosphoryl}sphinganine (MNXM744072; metacycM:VLC-MIPC), C53H101NO18P*2, charge -1, SMILES [*]CCCCCCCCCCCCCCCCCCCCC[C@H](O)C(=O)N[C@@H](COP(=O)([O-])O[C@@H]1[C@H](O)[C@H](O)[C@@H](O)[C@H](O)[C@H]1O[C@H]1O[C@H](CO)[C@@H](O)[C@H](O)[C@@H]1O)[C@H](O)[C@H](O)CCCCCCCCCCCCCC[*]
- a 1,2-diacyl-sn-glycerol (MNXM738562; metacycM:DIACYLGLYCEROL), C5H6O5*2, charge 0, SMILES [*]C(=O)OC[C@H](CO)OC([*])=O
- (4R)-4-hydroxy-N-[(2R)-2-hydroxy-very-long-chain-acyl]-1-O-[hydroxy(6-O-{6-O-[(1D-myo-inositol-1-O-yl)phosphoryl]-alpha-D-mannosyl}-1D-myo-inositol-1-O-yl)hydroxyphosphoryl]sphinganine (MNXM744071; metacycM:VLC-MIP2C), C59H111NO26P2*2, charge -2, SMILES [*]CCCCCCCCCCCCCCCCCCCCC[C@H](O)C(=O)N[C@@H](COP(=O)([O-])O[C@@H]1[C@H](O)[C@H](O)[C@@H](O)[C@H](O)[C@H]1O[C@H]1O[C@H](COP(=O)([O-])O[C@@H]2[C@H](O)[C@H](O)[C@@H](O)[C@H](O)[C@H]2O)[C@@H](O)[C@H](O)[C@@H]1O)[C@H](O)[C@H](O)CCCCCCCCCCCCCC[*]
EC numbers: 2.7.1.228 (mannosyl-inositol-phosphoceramide inositolphosphotransferase)

The same reaction in each source database:
- MetaCyc RXN3O-680: a 1-phosphatidyl-1D-myo-inositol + (4R)-4-hydroxy-N-[(2R)-2-hydroxy-very-long-chain-acyl]-1-O-{[6-O-(alpha-D-mannosyl)-1D-myo-inositol-1-O-yl]hydroxyphosphoryl}sphinganine => (4R)-4-hydroxy-N-[(2R)-2-hydroxy-very-long-chain-acyl]-1-O-[hydroxy(6-O-{6-O-[(1D-myo-inositol-1-O-yl)phosphoryl]-alpha-D-mannosyl}-1D-myo-inositol-1-O-yl)hydroxyphosphoryl]sphinganine + a 1,2-diacyl-sn-glycerol
